MNXR200497: reaction in the MetaNetX namespace

Reaction: (1R,4S)-4-aminocyclopent-2-ene-1-carboxylate (MNXM1560133) = (1S,4R)-2-azabicyclo[2.2.1]hept-5-en-3-one (MNXM1560134) + H2O (WATER)
Mass and charge balanced.
Compounds:
- (1R,4S)-4-aminocyclopent-2-ene-1-carboxylate (MNXM1560133; metacycM:CPD-26602), C6H9NO2, charge 0, SMILES [NH3+][C@@H]1C=C[C@H](C(=O)[O-])C1
- (1S,4R)-2-azabicyclo[2.2.1]hept-5-en-3-one (MNXM1560134; metacycM:CPD-26603), C6H7NO, charge 0, SMILES O=C1N[C@@H]2C=C[C@H]1C2
- H2O (WATER; mnx:WATER), H2O, charge 0, SMILES [H]O[H]
EC numbers: 3.5.2

The same reaction in each source database:
- MetaCyc RXN-24040: (1S,4R)-2-azabicyclo[2.2.1]hept-5-en-3-one + H2O => (1R,4S)-4-aminocyclopent-2-ene-1-carboxylate
